p2xA
Dictyostelium discoideum, Gene Ontology annotations (dictyBase)

Regulator gene: DDB_G0272004, P2X receptor

Repressed targets (1):
- rab11A (P36412), Rab GTPase: target of GTPase inhibitor activity, direct assay, PMID 24335649
